RHEA:71519: uridine(out) = uridine(in)

Left side:
- uridine (outside): CHEBI:16704; formula C9H12N2O6, charge 0; SMILES O=c1ccn([C@@H]2O[C@H](CO)[C@@H](O)[C@H]2O)c(=O)[nH]1
Right side:
- uridine (inside): CHEBI:16704; formula C9H12N2O6, charge 0; SMILES O=c1ccn([C@@H]2O[C@H](CO)[C@@H](O)[C@H]2O)c(=O)[nH]1
Reaction SMILES (left to right): O=C1C=CN([C@@H]2O[C@H](CO)[C@@H](O)[C@H]2O)C(=O)N1>>O=C1C=CN([C@@H]2O[C@H](CO)[C@@H](O)[C@H]2O)C(=O)N1
Status: approved, transport across a membrane, chemically balanced.
Cross-references: Reactome R-HSA-109527.3; Reactome R-HSA-109529.3; Reactome R-HSA-109534.4; Reactome R-HSA-109536.4; Reactome R-HSA-727749.3; Reactome R-HSA-727767.3

Enzymes curated in Swiss-Prot (14 proteins, 8 organisms):
- Crithidia fasciculata: Nucleoside transporter 1 (Q9GTP5; experimental; PMID:15694482)
- Homo sapiens (Human): SLC29A2, Equilibrative nucleoside transporter 2 (Q14542; physiological direction left-to-right and right-to-left; experimental; PMID:10722669, PMID:12590919, PMID:16214850, PMID:21795683, PMID:9396714, PMID:9478986, PMID:12527552); SLC29A1, Equilibrative nucleoside transporter 1 (Q99808; experimental; PMID:10722669, PMID:10755314, PMID:15037197, PMID:26406980, PMID:8986748); SLC29A3, Equilibrative nucleoside transporter 3 (Q9BZD2; experimental; PMID:15701636, PMID:19164483, PMID:28729424)
- Mus musculus (Mouse): Slc29a2, Equilibrative nucleoside transporter 2 (Q61672; physiological direction left-to-right and right-to-left; experimental; PMID:11085929); Slc29a3, Equilibrative nucleoside transporter 3 (Q99P65; by similarity); Slc29a1, Equilibrative nucleoside transporter 1 (Q9JIM1; experimental; PMID:23639800)
- Plasmodium berghei (strain Anka): NT1, Nucleoside transporter 1 (A0A509AYF4; experimental; PMID:27048953)
- Plasmodium falciparum (isolate 3D7): NT1, Nucleoside transporter 1 (Q8IDM6; experimental; PMID:10861212, PMID:31876139, PMID:38113238)
- Plasmodium vivax (strain Salvador I): NT1, Nucleoside transporter 1 (A5K8B0; experimental; PMID:26862473)
- Rattus norvegicus (Rat): Slc29a1, Equilibrative nucleoside transporter 1 (O54698; experimental; PMID:23639800); Slc29a2, Equilibrative nucleoside transporter 2 (O54699; physiological direction left-to-right and right-to-left; experimental; PMID:9353301); Slc29a3, Equilibrative nucleoside transporter 3 (Q80WK7; by similarity)
- Bos taurus (Bovine): SLC29A3, Equilibrative nucleoside transporter 3 (A1A4N1; by similarity)

Literature: PMID:19164483, PMID:10861212, PMID:12006583, PMID:21795683
